Reaction: NADH (MNXM10) + 2 H(+) (MNXM1) + 3-oxochola-4,6-dien-24-oate (MNXM36743) = (R)-4-((8S,9S,10R,13R,14S,17R)-10,13-dimethyl-3-oxo-2,3,6,7,8,9,10,11,12,13,14,15,16,17-tetradecahydro-1H-cyclopenta[a]phenanthren-17-yl)pentanoic acid (MNXM28791) + NAD(+) (MNXM8)
Mass and charge balanced.
Compounds:
- NADH (MNXM10; chebi:57945), C21H27N7O14P2, charge -2, SMILES NC(=O)C1=CN([C@@H]2O[C@H](COP(=O)([O-])OP(=O)([O-])OC[C@H]3O[C@@H](N4C=NC5=C4N=CN=C5N)[C@H](O)[C@@H]3O)[C@@H](O)[C@H]2O)C=CC1
- H(+) (MNXM1; mnx:PROTON), H, charge 1, SMILES [H+]
- 3-oxochola-4,6-dien-24-oate (MNXM36743; chebi:87748), C24H33O3, charge -1, SMILES C[C@H](CCC(=O)[O-])[C@H]1CC[C@H]2[C@@H]3C=CC4=CC(=O)CC[C@]4(C)[C@H]3CC[C@]12C
- (R)-4-((8S,9S,10R,13R,14S,17R)-10,13-dimethyl-3-oxo-2,3,6,7,8,9,10,11,12,13,14,15,16,17-tetradecahydro-1H-cyclopenta[a]phenanthren-17-yl)pentanoic acid (MNXM28791; chebi:176827), C24H36O3, charge 0, SMILES C[C@H](CCC(=O)O)[C@H]1CC[C@H]2[C@@H]3CCC4=CC(=O)CC[C@]4(C)[C@H]3CC[C@]12C
- NAD(+) (MNXM8; chebi:57540), C21H26N7O14P2, charge -1, SMILES NC(=O)C1=CC=C[N+]([C@@H]2O[C@H](COP(=O)([O-])OP(=O)([O-])OC[C@H]3O[C@@H](N4C=NC5=C4N=CN=C5N)[C@H](O)[C@@H]3O)[C@@H](O)[C@H]2O)=C1

The same reaction in each source database:
- MetaCyc: 3-oxochol-4-en-24-oate + NAD+ <= 3-oxochol-4,6-dienoate + NADH + H+

Names: 3-dehydro-bile acid Delta(4,6)-reductase
EC numbers: 1.3.1.114 (3-dehydro-bile acid Delta(4,6)-reductase)
Source identifiers: MetaCyc RXN-21340
MetaNetX MNXR193050
